Target: RGL2
Organism: Homo sapiens
Identifier: O15211
Protein name: Ral guanine nucleotide dissociation stimulator-like 2

Regulation collected from pathway and interaction resources:
- RRAS2 (Ras-related protein R-Ras2) activates RGL2 [InnateDB, KEGG; PMID 8939933]
- FOXP3 (Forkhead box protein P3) regulates transcription of RGL2 [HTRIdb; PMID 20554955]
- Binding partners, no direction known: CCDC90B [HPRD, SPIKE; PMID 16169070]; CRMP1 [HPRD, SPIKE; PMID 16169070]; EEF1G [HPRD, SPIKE; PMID 16169070]; HRAS [HINT, HPRD, InnateDB, IntAct, Lit-BM-17, SPIKE; PMID 15031288, 34591612, 34591642, 8939933, 20936779]; KAT5 [HPRD, SPIKE; PMID 16169070]; KAT7 [HPRD, SPIKE; PMID 16169070]; RAP1B [HINT, HPRD, InnateDB, Lit-BM-17, SPIKE; PMID 8939933, 21988832, 16189514]; UNC119 [HPRD, SPIKE; PMID 16169070]

Intercellular roles and location: intracellular